MNXR204744: reaction in the MetaNetX namespace

Reaction: NADH + acetyl-CoA + (2S,6R,10R)-Trimethyl-hendecanoyl-CoA + H2O2 = 4,8,12-trimethyltridecanoyl-CoA + 3 H(+) + CoA + O2 + NAD(+) + H2O
Mass and charge balanced.

The same reaction in each source database:
- VMH FAOXC13BRC11BRx: Nicotinamide adenine dinucleotide + Coenzyme A + O2 + Water + 4,8,12-trimethyl tridecanoylcoa => h + Nicotinamide adenine dinucleotide - reduced + Acetyl-CoA + Hydrogen peroxide + 2,6,10-trimethyl undecanoylcoa
